Reactions and enzymes of one metabolic pathway
1. butanal + CoA + NADP+ = butanoyl-CoA + NADPH + H+
   enzyme: acetaldehyde dehydrogenase (acetylating) (EC 1.2.1.10) [Escherichia coli K-12 mhpF, adhE, eutE]; butanal dehydrogenase (EC 1.2.1.57); succinate-semialdehyde dehydrogenase (acylating) (EC 1.2.1.76)
   note: NAD+ (see R01172); natural substrates
   ids: KEGG R01173; MetaCyc BUTANAL-DEHYDROGENASE-RXN; SABIO-RK 1410; BRENDA BR1123
2. butanal + CoA + NAD+ = butanoyl-CoA + NADH + H+
   enzyme: acetaldehyde dehydrogenase (acetylating) (EC 1.2.1.10) [Escherichia coli K-12 mhpF, adhE, eutE]; hexadecanal dehydrogenase (acylating) (EC 1.2.1.42); butanal dehydrogenase (EC 1.2.1.57); propanal dehydrogenase (CoA-propanoylating) (EC 1.2.1.87)
   note: NADP+ (ec 1.2.1.57, see R01173); natural substrates
   ids: KEGG R01172; MetaCyc BUTANAL-DEHYDROGENASE-RXN_WOP; SABIO-RK 1409; BRENDA BR1123_WOP
3. butanal + NADPH + H+ = butanol + NADP+
   enzyme:  (EC 1.1.1); alcohol dehydrogenase (EC 1.1.1.1) [Homo sapiens ADH1A, ADH1B, ADH1C, ADH6, ADH7, ADH5; Mus musculus Adh1, Adh7, Adh5; Saccharomyces cerevisiae S288C ADH1, ADH2, ADH3, ADH4, ADH5, SFA1; Escherichia coli K-12 yiaY, adhE, adhP, eutG, frmA; Arabidopsis thaliana ADH1, At1g22430, At1g22440, At1g32780, At1g64710, At4g22110, At5g24760, At5g42250, ADH2]; geraniol dehydrogenase (NADP+) (EC 1.1.1.183); carbonyl reductase (NADPH) (EC 1.1.1.184) [Homo sapiens CBR1, CBR3, DHRS4; Mus musculus Cbr1, Cbr2, Cbr3, Dhrs4]; prostaglandin-F synthase (EC 1.1.1.188) [Homo sapiens AKR1C3]; indole-3-acetaldehyde reductase (NADPH) (EC 1.1.1.191); cinnamyl-alcohol dehydrogenase (EC 1.1.1.195) [Arabidopsis thaliana CAD1, CAD2, CAD3, CAD4, CAD5, CAD6, CAD7, CAD8, CAD9]; alcohol dehydrogenase (NADP+) (EC 1.1.1.2) [Homo sapiens AKR1A1, AKR7A3; Mus musculus Akr1a1; Saccharomyces cerevisiae S288C ADH6, ADH7, YPR1; Escherichia coli K-12 ahr, dkgA, dkgB, gpr, yahK, yeaE, yqhD]; aldose reductase (EC 1.1.1.21) [Homo sapiens AKR1B1; Mus musculus Akr1b7, Akr1b8, Akr1b1; Saccharomyces cerevisiae S288C GRE3]; dihydroflavonol 4-reductase (EC 1.1.1.219) [Arabidopsis thaliana DFRA]; 3-methylbutanal reductase (EC 1.1.1.265) [Saccharomyces cerevisiae S288C GRE2]; alcohol dehydrogenase [NAD(P)+] (EC 1.1.1.71) [Homo sapiens CBR1; Mus musculus Cbr1]; glycerol dehydrogenase (NADP+) (EC 1.1.1.72); aryl-alcohol dehydrogenase (NADP+) (EC 1.1.1.91)
   note: NADH (see R03544); natural substrates
   ids: KEGG R03545; MetaCyc ENZRXN-201-RXN; SABIO-RK 3329; BRENDA BS165070,BS439276_WOP
4. butanal + NADH + H+ = butanol + NAD+
   enzyme:  (EC 1.1.1); alcohol dehydrogenase (EC 1.1.1.1) [Homo sapiens ADH1A, ADH1B, ADH1C, ADH6, ADH7, ADH5; Mus musculus Adh1, Adh7, Adh5; Saccharomyces cerevisiae S288C ADH1, ADH2, ADH3, ADH4, ADH5, SFA1; Escherichia coli K-12 yiaY, adhE, adhP, eutG, frmA; Arabidopsis thaliana ADH1, At1g22430, At1g22440, At1g32780, At1g64710, At4g22110, At5g24760, At5g42250, ADH2]; L-threonine 3-dehydrogenase (EC 1.1.1.103) [Mus musculus Tdh; Escherichia coli K-12 yiaY, tdh; Bacillus subtilis subsp. subtilis str. 168 tdh]; all-trans-retinol dehydrogenase (NAD+) (EC 1.1.1.105) [Homo sapiens ADH1B, ADH4, ADH7, HSD17B13, DHRS9, DHRS7C, HSD17B6, RDH16, SDR16C5; Mus musculus Adh4, Adh7, Hsd17b13, Dhrs9, Dhrs7c, Hsd17b6, Rdh16, Rdh7, Sdr16c5]; long-chain-alcohol dehydrogenase (EC 1.1.1.192); alcohol dehydrogenase (NADP+) (EC 1.1.1.2) [Homo sapiens AKR1A1, AKR7A3; Mus musculus Akr1a1; Saccharomyces cerevisiae S288C ADH6, ADH7, YPR1; Escherichia coli K-12 ahr, dkgA, dkgB, gpr, yahK, yeaE, yqhD]; 1,3-propanediol dehydrogenase (EC 1.1.1.202); aldose reductase (EC 1.1.1.21) [Homo sapiens AKR1B1; Mus musculus Akr1b7, Akr1b8, Akr1b1; Saccharomyces cerevisiae S288C GRE3]; methanol dehydrogenase (EC 1.1.1.244); cyclohexanol dehydrogenase (EC 1.1.1.245); 3-methylbutanal reductase (EC 1.1.1.265) [Saccharomyces cerevisiae S288C GRE2]; S-(hydroxymethyl)mycothiol dehydrogenase (EC 1.1.1.306); glycerol dehydrogenase (EC 1.1.1.6) [Escherichia coli K-12 gldA]; alcohol dehydrogenase [NAD(P)+] (EC 1.1.1.71) [Homo sapiens CBR1; Mus musculus Cbr1]; octanol dehydrogenase (EC 1.1.1.73); (S,S)-butanediol dehydrogenase (EC 1.1.1.76); (R)-specific secondary alcohol dehydrogenase (NADH) (EC 1.1.1.B4)
   note: NADPH (see R03545); natural substrates
   ids: KEGG R03544; MetaCyc RXN-161; SABIO-RK 3328; BRENDA BS165070_WOP
5. pyruvate + CoA + oxidized ferredoxin = acetyl-CoA + CO2 + reduced ferredoxin + 2 H+
   enzyme: pyruvate synthase (EC 1.2.7.1); 2-oxoacid oxidoreductase (ferredoxin) (EC 1.2.7.11); 3-methyl-2-oxobutanoate dehydrogenase (ferredoxin) (EC 1.2.7.7)
   note: natural substrates, generic, protein
   ids: KEGG R01196; MetaCyc PYRUFLAVREDUCT-RXN; BRENDA BR29433
6. a short-chain (3S)-3-hydroxyacyl-CoA = a short-chain trans-2-enoyl-CoA + H2O
   enzyme: 3-hydroxypropionyl-CoA dehydratase (EC 4.2.1.116); short-chain-enoyl-CoA hydratase (EC 4.2.1.150); enoyl-CoA hydratase (EC 4.2.1.17) [Homo sapiens HADHA, ECHS1, EHHADH; Mus musculus Hadha, Echs1, Ehhadh; Escherichia coli K-12 fadB, fadJ, paaF; Arabidopsis thaliana AIM1, ECHIA, At4g16800, MFP2; Bacillus subtilis subsp. subtilis str. 168 fadB]; medium-chain acyl-CoA dehydrogenase (EC 1.3.8.7) [Homo sapiens ACAD9, ACADL, ACADM; Mus musculus Acad9, Acadl, Acadm; Escherichia coli K-12 fadE]
   note: natural substrates
   ids: KEGG R03026; MetaCyc RXN-11667,RXN-15014; SABIO-RK 2876; BRENDA BR51003
7. butanoyl-CoA + 2 NAD+ + 2 reduced ferredoxin [iron-sulfur] cluster = (E)-but-2-enoyl-CoA + 2 NADH + 2 oxidized ferredoxin [iron-sulfur] cluster
   enzyme: butanoyl-CoA dehydrogenase complex (NAD+, ferredoxin) (EC 1.3.1.109)
   note: natural substrates, generic, protein
   ids: MetaCyc RXN-16834; BRENDA BR53263
8. (S)-3-hydroxybutyryl-CoA + NAD+ = acetoacetyl-CoA + NADH
   enzyme: 3-hydroxybutyryl-CoA dehydrogenase (EC 1.1.1.157) [Bacillus subtilis subsp. subtilis str. 168 mmgB]; 3-hydroxy-2-methylbutyryl-CoA dehydrogenase (EC 1.1.1.178) [Homo sapiens HSD17B10; Mus musculus Hsd17b10]; 3-hydroxyacyl-CoA dehydrogenase (EC 1.1.1.35) [Homo sapiens EHHADH, HSD17B10, HADH; Mus musculus Ehhadh, Hsd17b10, Hadh; Escherichia coli K-12 fadB, fadJ; Arabidopsis thaliana AIM1, MFP2; Bacillus subtilis subsp. subtilis str. 168 fadN]; acetoacetyl-CoA reductase (EC 1.1.1.36)
   note: natural substrates
   ids: KEGG R01975; MetaCyc RXN-11662; SABIO-RK 2018; BRENDA BS188053
9. 2 acetyl-CoA = CoA + acetoacetyl-CoA
   enzyme: acetyl-CoA C-myristoyltransferase (EC 2.3.1.155) [Homo sapiens SCP2, ACAA1; Mus musculus Scp2, Acaa1a, Acaa1b]; acetyl-CoA C-acyltransferase (EC 2.3.1.16) [Homo sapiens HADHB, SCP2, ACAA1, ACAA2; Mus musculus Hadhb, Scp2, Acaa1a, Acaa1b, Acaa2; Saccharomyces cerevisiae S288C POT1; Escherichia coli K-12 fadA, fadI; Arabidopsis thaliana KAT1, PED1, KAT5; Bacillus subtilis subsp. subtilis str. 168 fadA]; [acyl-carrier-protein] S-acetyltransferase (EC 2.3.1.38) [Homo sapiens FASN; Mus musculus Fasn; Saccharomyces cerevisiae S288C FAS1]; acetyl-CoA C-acetyltransferase (EC 2.3.1.9) [Homo sapiens ACAT2, ACAA1, ACAT1, ACAA2; Mus musculus Acat2, Acaa1a, Acaa1b, Acat1, Acaa2; Saccharomyces cerevisiae S288C ERG10; Escherichia coli K-12 atoB, yqeF; Arabidopsis thaliana ACCT1, ACCT2; Bacillus subtilis subsp. subtilis str. 168 mmgA]; hydroxymethylglutaryl-CoA reductase (NADPH) (EC 1.1.1.34) [Homo sapiens HMGCR; Mus musculus Hmgcr; Saccharomyces cerevisiae S288C HMG1, HMG2; Arabidopsis thaliana HMG1, HMG2]
   note: natural substrates
   ids: KEGG R00238; MetaCyc ACETYL-COA-ACETYLTRANSFER-RXN; SABIO-RK 531; BRENDA BR44092
Gene names in square brackets are Swiss-Prot proteins with that EC number.

Pathway: pyruvate fermentation to butanol I (MetaCyc pathway; reactions matched in BKMS-react)